OXTR (Homo sapiens): relations recorded in PhosphoSitePlus

OXTR has its phosphorylation controlled by PRKD1 [PMID 35104164].